Organism: Aeromonas hydrophila

Member: UDP-N-acetylgalactosamine-undecaprenyl-phosphate N-acetylgalactosaminephosphotransferase, gene wecA, UniProt B3FN88, EC 2.7.8.40
  di-trans,octa-cis-undecaprenyl phosphate + UDP-N-acetyl-alpha-D-galactosamine = N-acetyl-alpha-D-galactosaminyl-di-trans,octa-cis-undecaprenyl diphosphate + UMP [RHEA:36787] PMID:21335454
  Location: Membrane; Multi-pass membrane protein
  Evidence for the pathway: experimental (PMID:21335454)

Pathway: LPS O-antigen biosynthesis (bacterial outer membrane biogenesis) in Aeromonas hydrophila.
